Compound: CDP-2,3-bis-(O-geranylgeranyl)-sn-glycerol
KEGG compound C18059

Properties:
- Formula: C52H85N3O13P2
- Exact mass: 1021.5558
- Mol weight: 1022.19

Reactions:
- CTP + 2,3-Bis-(O-geranylgeranyl)-sn-glycerol 1-phosphate <=> Diphosphate + CDP-2,3-bis-(O-geranylgeranyl)-sn-glycerol (R08966, EC 2.7.7.67)
- CDP-2,3-bis-(O-geranylgeranyl)-sn-glycerol + L-Serine <=> CMP + 2,3-Bis-(O-geranylgeranyl)-sn-glycero-1-phospho-L-serine (R10255, EC 2.7.8.38)

Pathways:
- Glycerophospholipid metabolism (map00564)
- Biosynthesis of secondary metabolites (map01110)

Classification:
- Lipids > GP  Glycerophospholipids > GP13 CDP-Glycerols > GP1304 CDP-Dialkylglycerols

Cross-references:
- PubChem: 96024278
- ChEBI: 50726
